Organism: Homo sapiens
Source: DisGeNet, disease

Members (3):
1. ACYP2, COMT, TPMT

Category: HEARING LOSS, CISPLATIN-INDUCED, SUSCEPTIBILITY TO